(Gal)4(Glc)1(GlcNAc)3(LFuc)2(Cer)1 (cpd21565) in ModelSEED biochemistry

KEGG G00079

Formed in:
- GDP-L-fucose + Monofucosyllactoisooctaosylceramide <=> GDP + (Gal)4(Glc)1(GlcNAc)3(LFuc)2(Cer)1 (rxn31496)
- GDP-L-fucose + Monofucosyllactoisooctaosylceramide <=> GDP + (Gal)4(Glc)1(GlcNAc)3(LFuc)2(Cer)1 (rxn39603)